Pathway figure: Association of Homologous Recombination–DNA Damage Response Gene Mutations with Immune Biomarkers in Gastroesophageal Cancers
Paper: Association of Homologous Recombination–DNA Damage Response Gene Mutations with Immune Biomarkers in Gastroesophageal Cancers. Michael Cerniglia, et al. Mol Cancer Ther. ;21(1):227-236. PMC9506445, F1
Possible Homo sapiens genes, matched automatically to the figure's text: BRCA1, CHEK2, BARD1, RAD51, ATR, ATM, PALB2, FANCD2, BRCA2

Caption: Schematic representation of HR in DDR. A DSB is induced on the DNA strand. The MRN complex (MRE11–RAD50–NBS1) recognizes and binds to the area of DNA damage. This leads to the recruitment and activation of the serine/threonine protein kinase ATM (which phosphorylates several key proteins in the HR-DDR pathway such as CHEK2, BRCA1, NBS1, and p53). ATM phosphorylates the histone variant γH2AX on Ser139, which subsequently leads to signal transduction. This leads to BRCA1 and BARD1 recruitment to the site of DNA damage. C-terminal interacting protein (CtIP) is recruited to the 5′ DNA end and begins resecting, whereas replication protein A (RPA) caps the exposed ssDNA. ATR and PALB2 are activated. BRCA1 recruits PALB2, FANCD2, BRCA2, and RAD51. RPA is exchanged for RAD51, which promotes nucleofilament formation and strand invasion to form the D-loop. DNA repair is mediated via the Holliday junction (red and black arrows represent crossover).
